Ortholog: translation initiation factor 3 subunit L
KEGG ortholog K15029
Symbol: EIF3L

Functional classification:
* KEGG Orthology (KO) > Brite Hierarchies > Protein families: genetic information processing > Translation factors
* Translation factors > Eukaryotic type > Initiation factors > eIF-3

Genes in model organisms:
* Homo sapiens (human): EIF3L
* Mus musculus (house mouse): Eif3l
* Drosophila melanogaster (fruit fly): eIF3l
* Caenorhabditis elegans (nematode): eif-3.L
* Arabidopsis thaliana (thale cress): AT5G25754, AT5G25757
* Rattus norvegicus (rat): Eif3l
* Danio rerio (zebrafish): eif3l
* Oryza sativa japonica (Japanese rice): 4327193, 4338152

Cross-references:
* GO: 0003743

References:
* Damoc E et al. Structural characterization of the human eukaryotic initiation factor 3 protein complex by mass spectrometry. Mol Cell Proteomics 6:1135-46 (2007) doi:10.1074/mcp.M600399-MCP200
